Glycolysis in Plasmodium falciparum (isolate FCR-3 / Gambia)

Class: Carbohydrate degradation

Sub-pathway: pyruvate from D-glyceraldehyde 3-phosphate
Step 4 of 5: Enolase, gene ENO, UniProt Q9UAL5, EC 4.2.1.11
  (2R)-2-phosphoglycerate <=> phosphoenolpyruvate + H2O [RHEA:10164]
  Cofactors: Mg(2+)
  Location: Cytoplasm. Nucleus. Cytoplasm, cytoskeleton. Cell surface. Cell membrane; Peripheral membrane protein; Cytoplasmic side. Vacuole
  Evidence for the pathway: by similarity
